L-glutamine degradation II (MetaCyc pathway; reactions matched in BKMS-react)

1. 2 L-glutamate + NADP+ = L-glutamine + 2-oxoglutarate + NADPH + H+
   enzyme: glutamate synthase (NADPH) (EC 1.4.1.13) [Escherichia coli K-12 gltB, gltD; Bacillus subtilis subsp. subtilis str. 168 gltA, gltB]; glutamate synthase (NAD(P)H) (EC 1.4.1.B5)
   note: two-step reaction (see R00256+R00248); natural substrates
   ids: KEGG R00114; MetaCyc GLUTAMATESYN-RXN; SABIO-RK 694; BRENDA BR36861
Gene names in square brackets are Swiss-Prot proteins with that EC number.